Measured equilibrium constants and enthalpies of enzyme-catalysed reactions
2 reduced glutathione(aq) + NAD(aq) =  oxidized glutathione(aq) + NADH(aq)
  Rost J.; Rapoport S.; Nature; 201 185 (1964). Method: spectrophotometry. Buffer: phosphate (0.125 mol dm-3).
  - K' 0.001, T 313.15 K, pH 7, rating C
2 reduced glutathione(aq) + NADP(aq) =  oxidized glutathione(aq) + NADPH(aq)
  Scott E.M.; Duncan I.W.; Ekstrand V.; J. Biol. Chem.; 238 3928 (1963). Method: spectrophotometry. Buffer: potassium phosphate (0.167 mol dm-3).
  - K' 0.00644, T 283.15 K, pH 6.8, rating B
  - K' 0.00595, T 313.15 K, pH 6.8, rating B
  - K' 0.00644, T 298.15 K, pH 6.8, rating B
2 reduced glutathione(aq) + NADP(aq) =  oxidized glutathione(aq) + NADPH(aq)
  Mapson L.W.; Isherwood F.A.; Biochem. J.; 86 173 (1963). Method: radioactivity and fluorimetry. Buffer: phosphate (0.1 mol dm-3).
  - K' 1.5E-05, T 293.15 K, pH 7.4, rating D
  - K' 0.00012, T 293.15 K, pH 8.3, rating D
  - K' 0.00032, T 293.15 K, pH 9.3, rating D
2 reduced glutathione(aq) + NADP(aq) =  oxidized glutathione(aq) + NADPH(aq)
  Gorin G.; Esfandi A.; Guthrie G.B. Jr.; Arch. Biochem. Biophys.; 168 450 (1975). Method: spectrophotometry. Buffer: phosphate (0.1 mol dm-3) and Tris (0.1 mol dm-3).
  - K' 0.0373, T 298.15 K, pH 7.82, rating A
  - K' 0.0054, T 298.15 K, pH 7, rating A
  - K' 0.049, T 298.15 K, pH 8, rating A
  - K' 0.138, T 298.15 K, pH 8.47, rating A
2 reduced glutathione(aq) + NADP(aq) =  oxidized glutathione(aq) + NADPH(aq)
  Veech R.L.; "Measurement of Respiratory Metabolism in Animal Tissues"; Thesis Oxford University (1968). Method: fluorimetry. Buffer: potassium phosphate.
  - K' 0.0242, T 298.15 K, pH 6.9, I 0.25 M, rating A
  - K' 0.0156, T 311.15 K, pH 6.9, I 0.25 M, rating A
2 reduced glutathione(aq) + NADP(aq) =  oxidized glutathione(aq) + NADPH(aq)
  Veech R.L.; Eggleston L.V.; Krebs H.A.; Biochem. J.; 115 609 (1969). Method: fluorimetry. Buffer: potassium phosphate.
  - K' 0.0156, T 311.15 K, pH 6.9, I 0.25 M, rating A
2 reduced glutathione(aq) + NADP(aq) =  oxidized glutathione(aq) + NADPH(aq)
  Pau C.-P.; "Thermochemistry and Enthalpimetric Analysis of Biological Thiols and Thioethers"; Thesis Pennsylvania State University (1984). Method: calorimetry. Buffer: imidazole (0.1 mol dm-3).
  - T 298.15 K, pH 6.8, rating B
2 glutathoine(red)(aq) + NADP(ox)(aq) = glutathoine(ox)(aq) + NADP(red)(aq)
  03TEW/GOL Method: chromatography and calorimetry.
  - T 298.15 K, pH 7.41, I 0.35 M, rating A

Thermodynamics of the reactions of glutathione reductase (NAD(P)H) (EC 1.6.4.2), NIST TECRDB.